Candidate Homo sapiens genes, from OCR of the figure and alias matching: PGC, PUM2, MYT1, MOS, EIF4E, PARN

Caption: Sequential activation of polyadenylation during oocyte maturation in Xenopus. (a) Outline of the transcriptional and translational status at the key stages of oocyte maturation. (b) Summary of the signaling cascade activated by progesterone during oocyte maturation. Progesterone stimulation releases Ringo mRNA from Pum2-mediated repression. Ringo associates with Cdc-2, phosphorylates CPEB, Cdc-2, and Musashi. Phosphorylated Musashi recruits the PAP Gld2 and activates translation of early class mRNAs. One of them is Mos mRNA. Mos activates the MAPK pathway by phosphorylating MEK. MAPK in turn phosphorylates CPEB at a site distinct from the one phosphorylated by Ringo/cyclin B-Cdc-2. (c) Phosphorylation of CPEB activates translation of masked mRNAs. Translationally inactive (masked) mRNAs are bound by CPEB, ePAB, PARN, Gld-2, and Maskin. Maskin binds to CPEB and eIF4E, blocking association of eIF4E with eIF4G. Polyadenylation–deadenylation cycles by GLD2 and PARN keep the polyA tail short. Phosphorylation of CPEB expels PARN, leading to polyA tail extension. Another factor released from the complex is ePAB, which now binds to the polyA tail and associates with eIF4E by competing out Maskin and recruits eIF4G leading to translation activation
Paper: Translational Control of Germ Cell Decisions. Kumari Pushpa, et al. Results Probl Cell Differ. 2017;59:175-200. PMC5985952, Fig. 6.7
Pathway figure: Sequential activation of polyadenylation during oocyte maturation in Xenopus
